microRNA: hsa-miR-378e
Species: Homo sapiens
Database: miRTarBase
Content: experimentally tested microRNA to target interactions; genes are those of the organism named

Weak evidence from HITS-CLIP, PMID 19536157 (5):
- DCTPP1 (dCTP pyrophosphatase 1)
- HIPK3 (homeodomain interacting protein kinase 3)
- PPARGC1B (PPARG coactivator 1 beta)
- RCC2 (regulator of chromosome condensation 2)
- WDR33 (WD repeat domain 33)

Weak evidence from HITS-CLIP, PMID 23313552 (3):
P4HB ACACA LGSN

Weak evidence from HITS-CLIP, PMID 23824327 (3):
- NDST1 (N-deacetylase and N-sulfotransferase 1)
- TGFB2 (transforming growth factor beta 2)
- MYRF (myelin regulatory factor)

Weak evidence from HITS-CLIP, PMID 27418678 (2):
- IGDCC3 (immunoglobulin superfamily DCC subclass member 3)
- CELF4 (CUGBP Elav-like family member 4)

Weak evidence from HITS-CLIP, PMID 28735896 (1):
DPY19L3

Weak evidence from PAR-CLIP, PMID 20371350 (2):
CACNG8, WTAP

Weak evidence from PAR-CLIP, PMID 21572407 (2):
- RAP1B (RAP1B, member of RAS oncogene family)
- AKT1 (AKT serine/threonine kinase 1)

Weak evidence from PAR-CLIP, PMID 22012620 (7):
SPA17 PRKD2 ARGFX HAUS3 ESYT2 ARL8B CYP20A1

Weak evidence from PAR-CLIP, PMID 22291592 (1):
- KCNJ6 (potassium inwardly rectifying channel subfamily J member 6)

Weak evidence from PAR-CLIP, PMID 23446348 (2):
- TXNL1 (thioredoxin like 1)
- VPS37B (VPS37B subunit of ESCRT-I)

Weak evidence from PAR-CLIP, PMID 23592263 (2):
REST, ZNF609

Weak evidence from PAR-CLIP, PMID 26701625 (2):
LMNB2, YY1

Weak evidence from PAR-CLIP, PMID 27292025 (2):
- CAB39 (calcium binding protein 39)
- RDH11 (retinol dehydrogenase 11)
